Molecular mechanisms associated with Gal-9-induced leukemogenesis
Galectins-1, -3 and -9 in leukemia: mechanistic insights and therapeutic translation. Tianning Wang, et al. Front Immunol. 2025;16(NA). PMC12507592, F4

Molecular mechanisms associated with Gal-9-induced leukemogenesis. Gal-9 interacts with TIM-3 to activate the PI3K/Akt/mTOR pathway and promote proliferation (A), impairing systemic T/NK cell function to suppress host anti-tumor immunity and promote immune evasion (B), and co-activates the NF-κB/β-catenin pathways to promote self-renewal of LSC (C). Thus, Gal-9 functions as a key mediator in multiple hematological malignancies. (This diagram was created using MedPeer)

Automatic matches of the figure's words to Homo sapiens gene names (unchecked): CD4, HCK, CTNNB1, MTOR
